Pathway figure: DNA Repair Deficiency in Neurodegeneration
Paper: DNA Repair Deficiency in Neurodegeneration. Dennis Kjølhede Jeppesen, et al. Prog Neurobiol. ;94(2):166-200. PMC3123739, F8
Possible Homo sapiens genes, matched automatically to the figure's text: ATM, MDC1, RNF8, EXO1, RAD51, XRCC3, XRCC2, RAD52, TDP1, WRN, FEN1, LIG4, LIG1, BLM, TPO

Caption: Repair of a DNA double-strand break (DSB) is usually accomplished by either homologous recombination (HR) when a homologous chromosome is available in the form of a sister chromatid, or by non-homologous end-joining (NHEJ) throughout the cell cycle. Following formation of a DSB, the MRE11-RAD50-NBS1 (MRN) complex is recruited to the break where it binds to the DNA ends through MRE11. A coiled-coil region of RAD50 reaches across the break and through coordination of a central Zn2+ ion, tethers the two broken DNA ends together. The serine/threonine protein kinase ATM is usually present as an inactive dimer but is recruited to the break site by NBS1. This causes ATM to autophosphorylate (P) and monomerize, activating the kinase. The activated ATM phosphorylates NBS1 and a multitude of other proteins that participates in the DNA DSB response, including BRCA1 and phosphorylation of nearby histone H2AX to generate γH2AX. The γH2AX at repair foci acts as a signal to recruit other repair proteins in order to assemble DSBR complexes. One such protein, MDC1, binds to γH2AX which recruits RNF8to the break site where it initiates an ubiquitylation cascade of histones H2A and H2AX causing chromatin restructuring and generation of binding sites for further protein factors. The HR pathway proceeds via the end processing of damaged DNA termini with initial nucleolytic 5′ resection performed by CtIP, a function dependent on CtIP recruitment of BRCA1. Further resection by EXO1 generates single DNA strands with 3′ overhangs upon which RAD51 monomers attach to form nucleoprotein filaments. A RAD51 recombinase complex is then assembled containing the accessory proteins BRCA1, BRCA2, RAD52 and the RAD51 paralogs: RAD51B/C/D and XRCC2/3. This recombinase complex, with the aid of an additional factor, RAD54, facilitates homology search and strand invasion of the homologous chromosome to form displacement loops (D-loops). DNA repair synthesis by DNA polymerase using the homologous strand as template extends the 3′ invading strand allowing branch migration of the Holliday junction, a cruciform intermediate. The repair synthesis allows capture of the other DNA end to create a double Holliday junction intermediate. DNA ligation by LIG1 seals the remaining nicks and resolution of the double Holliday junction by structure-specific endonucleases generate either non-crossover or crossover products depending on where the junctions are cut by the resolvase. The BLM RecQ helicase can cooperate with TOPO3α and BLAP75 to resolve DHJs with generation of exclusively non-crossover products.The NHEJ pathway first involves binding of Ku70-80 heterodimer to the two DNA termini. This then recruits DNA-PKCS to form the DNA-PK complex bringing the two DNA termini close together. Because of associated lesions not all DNA termini are readily ligatable and must be processed to generate the 5′-P and 3′-OH termini that are necessary for ligation. Autophosphorylation of DNA-PKCS can make the obstructive termini accessible to end processing enzymes such as TDP1. DNA-PKCS also mediates a regulatory phosphorylation of the WRN RecQ helicase. End processing and resection, while not fully understood, may involve the exonuclease activity of FEN1, WRN and Artemis. DNA polymerases then perform any necessary DNA repair synthesis. Finally, the DNA-PK complex, in a Ku70-80 mediated fashion, recruits the LIG4-XRCC4-XLF complex to perform the ligation of the DNA termini via the ligase activity of LIG4.
